MNXR131455: alcohol dehydrogenase (NADP(+))

Reaction: NADH + H(+) + Methylacetoacetic acid = NAD(+) + Methyl 3-hydroxybutyrate
Mass and charge balanced.
Compounds:
- NADH (MNXM10; chebi:57945), C21H27N7O14P2, charge -2, SMILES NC(=O)C1=CN([C@@H]2O[C@H](COP(=O)([O-])OP(=O)([O-])OC[C@H]3O[C@@H](N4C=NC5=C4N=CN=C5N)[C@H](O)[C@@H]3O)[C@@H](O)[C@H]2O)C=CC1
- H(+) (MNXM1; mnx:PROTON), H, charge 1, SMILES [H+]
- Methylacetoacetic acid (MNXM61723; chebi:166454), C5H8O3, charge 0, SMILES COC(=O)CC(C)=O
- NAD(+) (MNXM8; chebi:57540), C21H26N7O14P2, charge -1, SMILES NC(=O)C1=CC=C[N+]([C@@H]2O[C@H](COP(=O)([O-])OP(=O)([O-])OC[C@H]3O[C@@H](N4C=NC5=C4N=CN=C5N)[C@H](O)[C@@H]3O)[C@@H](O)[C@H]2O)=C1
- Methyl 3-hydroxybutyrate (MNXM99880; chebi:173462), C5H10O3, charge 0, SMILES COC(=O)CC(C)O
EC numbers: 1.1.1.2 (alcohol dehydrogenase (NADP(+)))

The same reaction in each source database:
- SABIO-RK 12700: NADH + H+ + Methyl acetoacetate = NAD+ + Methyl 3-hydroxybutanoate
